Kinetic measurements of one enzymatic reaction
Oryctolagus cuniculus: amine N-methyltransferase (EC 2.1.1.49), INMT (O97972). Source: Amine N-methyltransferases from rabbit liver (PMID 3949799).
  - forward direction; tissue liver; rate law Michaelis-Menten; pH 7.6, 37 °C; Km(Aniline) 0.0076 M, kcat 0.03333 s^-1, concentration(S-Adenosyl-L-methionine) 3.4e-05 M
  - forward direction; tissue liver; rate law Michaelis-Menten; pH 7.6, 37 °C; kcat 0.3667 s^-1, concentration(S-Adenosyl-L-methionine) 3.4e-05 M, Km(Aniline) 0.0078 M

Reaction: S-Adenosyl-L-methionine + Aniline <-> S-Adenosyl-L-homocysteine + N-Methylaniline (SABIO-RK)